Abnormal, Foraging activity and behavior leads to Abnormal, Role change within caste
Key event relationship 1150, AOP-Wiki
Upstream event: Abnormal, Foraging activity and behavior
Downstream event: Abnormal, Role change within caste

Part of:
- Nicotinic acetylcholine receptor activation contributes to abnormal foraging and leads to colony loss/failure (AOP 87)
- Nicotinic acetylcholine receptor activation followed by desensitization contributes to abnormal foraging and directly leads to colony loss/failure (AOP 89)